cd209 (ZFIN:ZDB-GENE-061207-22)
GO-CAM causal activity model. Organism: Danio rerio.

Annotated activities:
- cd209 acts causally upstream of or within adaptive immune response [direct assay: PMID 19890038]
- cd209 acts causally upstream of or within dendritic cell antigen processing and presentation [direct assay: PMID 25445909]
- cd209 acts causally upstream of or within T cell activation involved in immune response [direct assay: PMID 25445909]
Other statements:
- cd209 (located in cell surface) [direct assay: PMID 25445909]